Penicillamine
organism not stated, Comparative Toxicogenomics Database, MeSH D010396

Interactions in context:
- [bathocuproine sulfonate co-treated with Penicillamine] inhibits the reaction [GLRX protein binds to ATP7A protein] (PMID 20566629)
- CAT protein inhibits the reaction [[Penicillamine co-treated with Copper Sulfate] results in increased activity of FAS protein] (PMID 12175101)
- Hydrogen Peroxide affects the reaction [[Penicillamine co-treated with Copper Sulfate] results in increased activity of FAS protein] (PMID 12175101)
- [Penicillamine co-treated with Copper Sulfate] affects the localization of and results in increased activity of FAS protein (PMID 12175101)

Effects on cell and tissue processes:
- [Penicillamine binds to Peroxynitrous Acid] which results in increased reactive nitrogen species metabolic process (PMID 15832817)
